One subsystem of Swainston2016 - Reconstruction of human metabolic network (Recon 2.2) (BioModels MODEL1603150001), a genome-scale metabolic model of Homo sapiens: 118 reactions and 17 genes.

1. fatty acyl-CoA desaturase (n-C18:2CoA -> n-C18:3CoA), EC 1.14.19.1
   dioxygen + proton + NADH(2-) + alpha-linolenoyl-CoA -> 2 water + NAD(1-) + (6Z,9Z,12Z,15Z)-octadecatetraenoyl-CoA(4-)  (cytoplasm)
   Genes: FADS2 [HGNC:3575]
   Note: for homo sapiens, noted to actually be NADH-cyt b5, using NADH at present NJ

2. fatty-acyl-CoA elongation (n-C20:4CoA), EC 2.3.1.86
   dioxygen + 5 proton + 4 NADPH(4-) + malonyl-CoA(5-) + (6Z,9Z,12Z,15Z)-octadecatetraenoyl-CoA(4-) -> 3 water + 4 NADP(3-) + carbon dioxide + coenzyme A(4-) + (8Z,11Z,14Z,17Z)-icosatetraenoyl-CoA(4-)  (cytoplasm)
   Genes: ELOVL4 [HGNC:14415] or ELOVL2 [HGNC:14416] or ELOVL6 [HGNC:15829] or ELOVL5 [HGNC:21308]
   Evidence: PMID 11138005, 15189125
   Note: fatty acid elongation step NJ

3. RE0578, EC 3.1.2.2
   water + behenoyl-CoA(4-) <-> proton + coenzyme A(4-) + behenate  (cytoplasm)
   Genes: ACOT1 [HGNC:33128] or ACOT6 [HGNC:33159] or BAAT [HGNC:932]
   Evidence: PMID 10092594, 10578051, 16103133, 16940157, 9153233

4. RE0579, EC 3.1.2.2
   water + tetracosanoyl-CoA(4-) <-> proton + coenzyme A(4-) + lignocerate  (cytoplasm)
   Genes: ACOT1 [HGNC:33128] or ACOT6 [HGNC:33159] or BAAT [HGNC:932]
   Evidence: PMID 10092594, 10578051, 16103133, 16940157, 9153233

5. RE3237
   water + (15Z)-tetracosenoyl-CoA(4-) <-> proton + coenzyme A(4-) + (15Z)-tetracosenoate  (cytoplasm)

6. RE3238
   water + 11-cis-eicosenoyl-CoA <-> proton + coenzyme A(4-) + gondoic acid  (cytoplasm)

7. RE3239
   water + cis-13-docosenoyl-CoA <-> coenzyme A(4-) + erucic acid  (cytoplasm)

8. RE3245
   water + oleoyl-CoA(4-) <-> proton + coenzyme A(4-) + oleate  (cytoplasm)
   Note: IT - fixed proton

9. fatty acyl-CoA desaturase (n-C20:4CoA -> n-C20:5CoA), EC 1.14.19.1
   dioxygen + proton + NADH(2-) + (8Z,11Z,14Z,17Z)-icosatetraenoyl-CoA(4-) -> 2 water + NAD(1-) + (5Z,8Z,11Z,14Z,17Z)-icosapentaenoyl-CoA(4-)  (cytoplasm)
   Genes: FADS1 [HGNC:3574]
   Note: for homo sapiens, noted to actually be NADH-cyt b5, using NADH at present NJ

10. fatty-acyl-CoA elongation (n-C20:5CoA), EC 2.3.1.86
   dioxygen + 5 proton + 4 NADPH(4-) + malonyl-CoA(5-) + (5Z,8Z,11Z,14Z,17Z)-icosapentaenoyl-CoA(4-) -> 3 water + 4 NADP(3-) + carbon dioxide + coenzyme A(4-) + (7Z,10Z,13Z,16Z,19Z)-docosapentaenoyl-CoA(4-)  (cytoplasm)
   Genes: ELOVL4 [HGNC:14415] or ELOVL2 [HGNC:14416] or ELOVL6 [HGNC:15829] or ELOVL5 [HGNC:21308]
   Evidence: PMID 11138005, 15189125
   Note: fatty acid elongation step NJ

11. Butyryl-[acyl-carrier protein]:malonyl-CoA C-acyltransferase(decarboxylating, oxoacyl- and enoyl-reducing and thioester-hydrolysing) Fatty acid biosynthesis EC:2.1.3.85
   NADP(3-) + Butyryl-[acp] <-> proton + NADPH(4-) + But-2-enoyl-ACP  (cytoplasm)
   Genes: FASN [HGNC:3594]

12. (3R)-3-Hydroxybutanoyl-[acyl-carrier-protein] hydro-lyase Fatty acid biosynthesis EC:2.3.1.85
   (R)-3-Hydroxybutanoyl-ACP <-> water + But-2-enoyl-ACP  (cytoplasm)
   Genes: FASN [HGNC:3594]
   Evidence: PMID 6137188, 8962082

13. fatty-acyl-CoA elongation (n-C18:3CoA), EC 2.3.1.86
   dioxygen + 5 proton + 4 NADPH(4-) + malonyl-CoA(5-) + gamma-linolenoyl-CoA(4-) -> 3 water + 4 NADP(3-) + carbon dioxide + coenzyme A(4-) + all-cis-icosa-8,11,14-trienoyl-CoA  (cytoplasm)
   Genes: ELOVL4 [HGNC:14415] or ELOVL2 [HGNC:14416] or ELOVL6 [HGNC:15829] or ELOVL5 [HGNC:21308]
   Evidence: PMID 11138005, 15189125
   Note: fatty acid elongation step NJ

14. fatty acyl-CoA desaturase (n-C20:3CoA -> n-C20:4CoA), EC 1.14.19.1
   dioxygen + proton + NADH(2-) + all-cis-icosa-8,11,14-trienoyl-CoA -> 2 water + NAD(1-) + arachidonoyl-CoA(4-)  (cytoplasm)
   Genes: FADS1 [HGNC:3574]
   Note: for homo sapiens, noted to actually be NADH-cyt b5, using NADH at present NJ

15. fatty-acyl-CoA elongation (n-C20:4CoA), EC 2.3.1.86
   dioxygen + 5 proton + 4 NADPH(4-) + malonyl-CoA(5-) + arachidonoyl-CoA(4-) -> 3 water + 4 NADP(3-) + carbon dioxide + coenzyme A(4-) + (7Z,10Z,13Z,16Z)-docosatetraenoyl-CoA(4-)  (cytoplasm)
   Genes: ELOVL4 [HGNC:14415] or ELOVL2 [HGNC:14416] or ELOVL6 [HGNC:15829] or ELOVL5 [HGNC:21308]
   Evidence: PMID 11138005, 15189125
   Note: fatty acid elongation step NJ

16. (3R)-3-Hydroxybutanoyl-[acyl-carrier protein]:NADP+ oxidoreductase Fatty acid biosynthesis EC:2.3.1.85
   NADP(3-) + (R)-3-Hydroxybutanoyl-ACP <-> proton + NADPH(4-) + Acetoacetyl-ACP  (cytoplasm)
   Genes: FASN [HGNC:3594]
   Evidence: PMID 11750882, 4452359, 6137188, 7567999, 7834997, 8962082

17. Acyl-[acyl-carrier-protein]:malonyl-[acyl-carrier-protein] C-acyltransferase (decarboxylating) Fatty acid biosynthesis EC:2.3.1.85
   acetyl-[acyl-carrier protein] + carboxyacetyl-[acyl-carrier protein] <-> carbon dioxide + acyl-carrier protein + Acetoacetyl-ACP  (cytoplasm)
   Genes: FASN [HGNC:3594]
   Evidence: PMID 11750882, 4452359, 6137188, 7567999, 7834997, 8962082

18. dodecanoyl-[acyl-carrier-protein]:malonyl-[acyl-carrier-protein] C-acyltransferase (decarboxylating) Fatty acid biosynthesis EC:2.3.1.85
   Dodecanoyl-[acyl-carrier protein] + carboxyacetyl-[acyl-carrier protein] <-> carbon dioxide + acyl-carrier protein + 3-Oxotetradecanoyl-ACP  (cytoplasm)
   Genes: FASN [HGNC:3594]
   Evidence: PMID 11750882, 4452359, 6137188, 7567999, 7834997, 8962082

19. butyryl-[acyl-carrier protein]:malonyl-[acyl-carrier-protein] C-acyltransferase (decarboxylating) Fatty acid biosynthesis EC:2.3.1.85
   carboxyacetyl-[acyl-carrier protein] + Butyryl-[acp] <-> carbon dioxide + acyl-carrier protein + 3-Oxohexanoyl-ACP  (cytoplasm)
   Genes: FASN [HGNC:3594]
   Evidence: PMID 11750882, 4452359, 6137188, 7567999, 7834997, 8962082

20. hexanoyl-[acyl-carrier protein]:malonyl-[acyl-carrier-protein] C-acyltransferase (decarboxylating) Fatty acid biosynthesis EC:2.3.1.85
   carboxyacetyl-[acyl-carrier protein] + Hexanoyl-[acp] <-> carbon dioxide + acyl-carrier protein + 3-Oxooctanoyl-ACP  (cytoplasm)
   Genes: FASN [HGNC:3594]
   Evidence: PMID 11750882, 4452359, 6137188, 7567999, 7834997, 8962082

21. Octanoyl-[acyl-carrier protein]:malonyl-[acyl-carrier-protein] C-acyltransferase (decarboxylating) Fatty acid biosynthesis EC:2.3.1.85
   carboxyacetyl-[acyl-carrier protein] + octanoyl-[acyl-carrier protein] <-> carbon dioxide + acyl-carrier protein + 3-Oxodecanoyl-ACP  (cytoplasm)
   Genes: FASN [HGNC:3594]
   Evidence: PMID 11750882, 4452359, 6137188, 7567999, 7834997, 8962082

22. Decanoyl-[acyl-carrier protein]:malonyl-[acyl-carrier-protein] C-acyltransferase (decarboxylating) Fatty acid biosynthesis EC:2.3.1.85
   carboxyacetyl-[acyl-carrier protein] + decanoyl-[acyl-carrier protein] <-> carbon dioxide + acyl-carrier protein + 3-Oxododecanoyl-ACP  (cytoplasm)
   Genes: FASN [HGNC:3594]
   Evidence: PMID 11750882, 4452359, 6137188, 7567999, 7834997, 8962082

23. Tetradecanoyl-[acyl-carrier protein]:malonyl-[acyl-carrier-protein] C-acyltransferase (decarboxylating) Fatty acid biosynthesis EC:2.3.1.85
   myristoyl-[acyl-carrier protein] + carboxyacetyl-[acyl-carrier protein] <-> carbon dioxide + acyl-carrier protein + 3-Oxohexadecanoyl-ACP  (cytoplasm)
   Genes: FASN [HGNC:3594]
   Evidence: PMID 11750882, 4452359, 6137188, 7567999, 7834997, 8962082

24. 3-oxoacyl-ACP synthase, mitochondrial  Polyunsaturated fatty acid biosynthesis EC:2.3.1.85
   palmitoyl-[acyl-carrier protein] + carboxyacetyl-[acyl-carrier protein] <-> carbon dioxide + acyl-carrier protein + 3-Oxostearoyl-ACP  (cytoplasm)
   Genes: OXSM [HGNC:26063]
   Evidence: PMID 11750882, 4452359, 6137188, 7567999, 7834997, 8962082

25. (3R)-3-Hydroxypalmitoyl-[acyl-carrier-protein]:NADP+ oxidoreductase Fatty acid biosynthesis EC:2.3.1.85
   NADP(3-) + (R)-3-Hydroxypalmitoyl-ACP <-> proton + NADPH(4-) + 3-Oxohexadecanoyl-ACP  (cytoplasm)
   Genes: FASN [HGNC:3594]
   Evidence: PMID 11750882, 4452359, 6137188, 7567999, 7834997, 8962082

26. fatty acyl-CoA synthase (n-C10:0CoA), EC 2.3.1.86
   3 proton + 2 NADPH(4-) + malonyl-CoA(5-) + octanoyl-CoA(4-) -> water + 2 NADP(3-) + carbon dioxide + coenzyme A(4-) + decanoyl-CoA(4-)  (cytoplasm)
   Genes: (ELOVL2 [HGNC:14416] and ELOVL6 [HGNC:15829] and ELOVL5 [HGNC:21308] and FASN [HGNC:3594]) or FASN [HGNC:3594]
   Evidence: PMID 11756679, 15507492, 2669958

27. fatty-acyl-CoA synthase (n-C12:0CoA), EC 2.3.1.86
   3 proton + 2 NADPH(4-) + malonyl-CoA(5-) + decanoyl-CoA(4-) -> water + 2 NADP(3-) + carbon dioxide + coenzyme A(4-) + lauroyl-CoA(4-)  (cytoplasm)
   Genes: (ELOVL2 [HGNC:14416] and ELOVL6 [HGNC:15829] and ELOVL5 [HGNC:21308] and FASN [HGNC:3594]) or FASN [HGNC:3594]
   Evidence: PMID 11756679, 15507492

28. fatty-acyl-CoA synthase (n-C14:0CoA), EC 2.3.1.86
   3 proton + 2 NADPH(4-) + malonyl-CoA(5-) + lauroyl-CoA(4-) -> water + 2 NADP(3-) + carbon dioxide + coenzyme A(4-) + myristoyl-CoA(4-)  (cytoplasm)
   Genes: (ELOVL2 [HGNC:14416] and ELOVL6 [HGNC:15829] and ELOVL5 [HGNC:21308] and FASN [HGNC:3594]) or FASN [HGNC:3594]
   Evidence: PMID 11756679, 15507492, 2669958

29. (3R)-3-Hydroxydecanoyl-[acyl-carrier-protein]:NADP+ oxidoreductase Fatty acid biosynthesis EC:2.3.1.85
   NADP(3-) + (R)-3-Hydroxydecanoyl-ACP <-> proton + NADPH(4-) + 3-Oxodecanoyl-ACP  (cytoplasm)
   Genes: FASN [HGNC:3594]
   Evidence: PMID 11750882, 4452359, 6137188, 7567999, 7834997, 8962082

30. fatty-acyl-CoA synthase (n-C16:0CoA), EC 2.3.1.86
   3 proton + 2 NADPH(4-) + malonyl-CoA(5-) + myristoyl-CoA(4-) -> water + 2 NADP(3-) + carbon dioxide + coenzyme A(4-) + palmitoyl-CoA(4-)  (cytoplasm)
   Genes: (ELOVL2 [HGNC:14416] and ELOVL6 [HGNC:15829] and ELOVL5 [HGNC:21308] and FASN [HGNC:3594]) or FASN [HGNC:3594]
   Evidence: PMID 11756679, 15507492, 2669958

31. (3R)-3-Hydroxyoctanoyl-[acyl-carrier-protein]:NADP+ oxidoreductase Fatty acid biosynthesis EC:2.3.1.85
   NADP(3-) + (R)-3-Hydroxyoctanoyl-ACP <-> proton + NADPH(4-) + 3-Oxooctanoyl-ACP  (cytoplasm)
   Genes: FASN [HGNC:3594]
   Evidence: PMID 11750882, 4452359, 6137188, 7567999, 7834997, 8962082

32. fatty-acyl-CoA synthase (n-C18:0CoA), EC 2.3.1.86
   3 proton + 2 NADPH(4-) + malonyl-CoA(5-) + palmitoyl-CoA(4-) -> water + 2 NADP(3-) + carbon dioxide + coenzyme A(4-) + stearoyl-CoA(4-)  (cytoplasm)
   Genes: (ELOVL2 [HGNC:14416] and ELOVL6 [HGNC:15829] and ELOVL5 [HGNC:21308] and FASN [HGNC:3594]) or FASN [HGNC:3594]
   Evidence: PMID 11756679, 15507492, 2669958

33. Dodecanoyl-[acyl-carrier protein]: malonyl-CoA C-acyltransferase(decarboxylating, oxoacyl- and enoyl-reducing and thioester-hydrolysing) Fatty acid biosynthesis EC:2.3.1.85
   NADP(3-) + Dodecanoyl-[acyl-carrier protein] <-> proton + NADPH(4-) + (2E)-Dodecenoyl-ACP  (cytoplasm)
   Genes: FASN [HGNC:3594]
   Evidence: PMID 7567999

34. (3R)-3-Hydroxybutanoyl-[acyl-carrier-protein] hydro-lyase Fatty acid biosynthesis EC:2.3.1.85
   D-3-Hydroxydodecanoyl-ACP <-> water + (2E)-Dodecenoyl-ACP  (cytoplasm)
   Genes: FASN [HGNC:3594]
   Evidence: PMID 7567999

35. fatty acyl-CoA synthase (n-C8:0CoA), lumped reaction, EC 2.3.1.86
   9 proton + 6 NADPH(4-) + acetyl-CoA(4-) + 3 malonyl-CoA(5-) -> 3 water + 6 NADP(3-) + 3 carbon dioxide + 3 coenzyme A(4-) + octanoyl-CoA(4-)  (cytoplasm)
   Genes: FASN [HGNC:3594]
   Evidence: PMID 11756679, 15507492, 2669958

36. (3R)-3-Hydroxyhexanoyl-[acyl-carrier-protein]:NADP+ oxidoreductase Fatty acid biosynthesis EC:2.3.1.85
   NADP(3-) + D-3-Hydroxyhexanoyl-ACP <-> proton + NADPH(4-) + 3-Oxohexanoyl-ACP  (cytoplasm)
   Genes: FASN [HGNC:3594]
   Evidence: PMID 11750882, 4452359, 6137188, 7567999, 7834997, 8962082

37. Hexanoyl-[acyl-carrier protein]:oxoacyl- and enoyl-reducing and thioester-hydrolysing) Fatty acid biosynthesis EC:2.3.1.85
   NADP(3-) + Hexanoyl-[acp] <-> proton + NADPH(4-) + (2E)-Hexenoyl-ACP  (cytoplasm)
   Genes: FASN [HGNC:3594]
   Evidence: PMID 7567999

38. (3R)-3-Hydroxybutanoyl-[acyl-carrier-protein] hydro-lyase Fatty acid biosynthesis EC:2.3.1.85
   D-3-Hydroxyhexanoyl-ACP <-> water + (2E)-Hexenoyl-ACP  (cytoplasm)
   Genes: FASN [HGNC:3594]
   Evidence: PMID 7567999

39. Octanoyl-[acyl-carrier protein]:malonyl-CoA C-acyltransferase(decarboxylating, oxoacyl- and enoyl-reducing and thioester-hydrolysing) Fatty acid biosynthesis EC:2.3.1.85
   NADP(3-) + octanoyl-[acyl-carrier protein] <-> proton + NADPH(4-) + (2E)-Octenoyl-ACP  (cytoplasm)
   Genes: FASN [HGNC:3594]
   Evidence: PMID 7567999

40. (3R)-3-Hydroxybutanoyl-[acyl-carrier-protein] hydro-lyase; (3R)-3-Hydroxyoctanoyl-[acyl-carrier-protein] hydro-lyase Fatty acid biosynthesis EC:2.3.1.85
   (R)-3-Hydroxyoctanoyl-ACP <-> water + (2E)-Octenoyl-ACP  (cytoplasm)
   Genes: FASN [HGNC:3594]
   Evidence: PMID 7567999

41. Decanoyl-[acyl-carrier protein]:malonyl-CoA C-acyltransferase(decarboxylating, oxoacyl- and enoyl-reducing and thioester-hydrolysing) Fatty acid biosynthesis EC:2.3.1.85
   NADP(3-) + decanoyl-[acyl-carrier protein] <-> proton + NADPH(4-) + (2E)-Decenoyl-ACP  (cytoplasm)
   Genes: FASN [HGNC:3594]
   Evidence: PMID 7567999

42. (3R)-3-Hydroxybutanoyl-[acyl-carrier-protein] hydro-lyase Fatty acid biosynthesis EC:2.3.1.85
   (R)-3-Hydroxydecanoyl-ACP <-> water + (2E)-Decenoyl-ACP  (cytoplasm)
   Genes: FASN [HGNC:3594]
   Evidence: PMID 7567999

43. (3R)-3-Hydroxydodecanoyl-[acyl-carrier-protein]:NADP+ oxidoreductase Fatty acid biosynthesis EC:2.3.1.85
   NADP(3-) + D-3-Hydroxydodecanoyl-ACP <-> proton + NADPH(4-) + 3-Oxododecanoyl-ACP  (cytoplasm)
   Genes: FASN [HGNC:3594]
   Evidence: PMID 11750882, 4452359, 6137188, 7567999, 7834997, 8962082

44. Hexadecanoyl-[acyl-carrier protein:malonyl-CoA C-acyltransferase(decarboxylating, oxoacyl- and enoyl-reducing and thioester-hydrolysing) Fatty acid biosynthesis EC:2.3.1.85
   NADP(3-) + palmitoyl-[acyl-carrier protein] <-> proton + NADPH(4-) + trans-Hexadec-2-enoyl-[acp]  (cytoplasm)
   Genes: FASN [HGNC:3594]
   Evidence: PMID 7567999

45. (3R)-3-Hydroxypalmitoyl-[acyl-carrier-protein] hydro-lyase Fatty acid biosynthesis EC:2.3.1.85
   (R)-3-Hydroxypalmitoyl-ACP <-> water + trans-Hexadec-2-enoyl-[acp]  (cytoplasm)
   Genes: FASN [HGNC:3594]
   Evidence: PMID 7567999

46. fatty acid synthase  Polyunsaturated fatty acid biosynthesis EC:2.3.1.85
   proton + NADPH(4-) + (2E)-Octadecenoyl-ACP <-> NADP(3-) + Octadecanoyl-[acyl-carrier protein]  (cytoplasm)
   Genes: FASN [HGNC:3594]
   Evidence: PMID 7567999

47. RE0566
   proton + NADPH(4-) + 3-oxoicosanoyl-CoA <-> NADP(3-) + 3-hydroxyicosanoyl-CoA  (cytoplasm)
   Evidence: PMID 10479480

48. RE0567
   3-hydroxyicosanoyl-CoA <-> water + trans-eicos-2-enoyl-CoA  (cytoplasm)
   Evidence: PMID 10479480

49. RE0568
   proton + NADPH(4-) + trans-eicos-2-enoyl-CoA <-> NADP(3-) + icosanoyl-CoA  (cytoplasm)
   Evidence: PMID 10479480

50. RE0569
   proton + malonyl-CoA(5-) + icosanoyl-CoA -> carbon dioxide + coenzyme A(4-) + 3-oxodocosanoyl-CoA  (cytoplasm)
   Genes: ELOVL4 [HGNC:14415] or ELOVL2 [HGNC:14416] or ELOVL6 [HGNC:15829] or ELOVL5 [HGNC:21308]
   Evidence: PMID 10479480

51. RE0570, EC 1.1.1.330
   proton + NADPH(4-) + 3-oxodocosanoyl-CoA <-> NADP(3-) + 3-hydroxydocosanoyl-CoA  (cytoplasm)
   Evidence: PMID 10479480

52. RE0571, EC 4.2.1.134
   3-hydroxydocosanoyl-CoA <-> water + trans-docos-2-enoyl-CoA  (cytoplasm)
   Evidence: PMID 10479480

53. RE0574, EC 1.1.1.330
   proton + NADPH(4-) + 3-oxotetracosanoyl-CoA <-> NADP(3-) + 3-hydroxytetracosanoyl-CoA  (cytoplasm)
   Evidence: PMID 10479480

54. RE0575
   3-hydroxytetracosanoyl-CoA <-> water + trans-tetracos-2-enoyl-CoA  (cytoplasm)
   Evidence: PMID 10479480

55. RE0576
   proton + NADPH(4-) + trans-tetracos-2-enoyl-CoA <-> NADP(3-) + tetracosanoyl-CoA(4-)  (cytoplasm)
   Evidence: PMID 10479480

56. RE0581, EC 1.1.1.211, 1.1.1.330
   proton + NADPH(4-) + 3-oxooctadecanoyl-CoA <-> NADP(3-) + 3-hydroxyoctadecanoyl-CoA  (cytoplasm)
   Evidence: PMID 10479480

57. RE3227
   proton + NADPH(4-) + 3-oxo-11-cis-eicosenoyl-CoA <-> NADP(3-) + 3(S)-hydroxy-11-cis-eicosenoyl-CoA  (cytoplasm)
   Evidence: PMID 10970790

58. RE3228
   3(S)-hydroxy-11-cis-eicosenoyl-CoA <-> water + trans,cis-2,11-eicosadienoyl-CoA  (cytoplasm)
   Evidence: PMID 10970790

59. RE3229
   proton + NADPH(4-) + trans,cis-2,11-eicosadienoyl-CoA <-> NADP(3-) + 11-cis-eicosenoyl-CoA  (cytoplasm)
   Evidence: PMID 10970790

60. RE3225
   proton + malonyl-CoA(5-) + 11-cis-eicosenoyl-CoA -> carbon dioxide + coenzyme A(4-) + 3-oxo-13cis-docosenoyl-CoA  (cytoplasm)
   Genes: ELOVL4 [HGNC:14415] or ELOVL2 [HGNC:14416] or ELOVL6 [HGNC:15829] or ELOVL5 [HGNC:21308]
   Evidence: PMID 10970790

61. RE3230
   proton + NADPH(4-) + 3-oxo-13cis-docosenoyl-CoA <-> NADP(3-) + 3(S)-hydroxy-13cis-docosenoyl-CoA  (cytoplasm)
   Evidence: PMID 10970790

62. RE3231
   3(S)-hydroxy-13cis-docosenoyl-CoA <-> water + trans,cis-2,13-docosadienoyl-CoA  (cytoplasm)
   Evidence: PMID 10970790

63. RE3232
   proton + NADPH(4-) + trans,cis-2,13-docosadienoyl-CoA <-> NADP(3-) + cis-13-docosenoyl-CoA  (cytoplasm)
   Evidence: PMID 10970790

64. RE3226
   proton + malonyl-CoA(5-) + cis-13-docosenoyl-CoA -> carbon dioxide + coenzyme A(4-) + 3-oxo-cis-15-tetracosaenoyl-CoA  (cytoplasm)
   Genes: ELOVL4 [HGNC:14415] or ELOVL2 [HGNC:14416] or ELOVL6 [HGNC:15829] or ELOVL5 [HGNC:21308]
   Evidence: PMID 10970790

65. RE3234
   proton + NADPH(4-) + 3-oxo-cis-15-tetracosaenoyl-CoA <-> NADP(3-) + 3(S)-hydroxy-cis-15-tetracosaenoyl-CoA  (cytoplasm)
   Evidence: PMID 10970790

66. RE3235
   3(S)-hydroxy-cis-15-tetracosaenoyl-CoA <-> water + trans,cis-2,15-tetracosadienoyl-CoA  (cytoplasm)
   Evidence: PMID 10970790

67. RE3236
   proton + NADPH(4-) + trans,cis-2,15-tetracosadienoyl-CoA <-> NADP(3-) + (15Z)-tetracosenoyl-CoA(4-)  (cytoplasm)
   Evidence: PMID 10970790

68. RE3242
   proton + NADPH(4-) + 3-oxo-cis-9-octadecenoyl-CoA <-> NADP(3-) + 3(S)-hydroxy-cis-9-octadecenoyl-CoA  (cytoplasm)
   Evidence: PMID 10970790

69. RE3243
   3(S)-hydroxy-cis-9-octadecenoyl-CoA <-> water + trans,cis-2,9-octadecadienoyl-CoA  (cytoplasm)
   Evidence: PMID 10970790, 11567032, 2114179

70. RE3244
   proton + NADPH(4-) + trans,cis-2,9-octadecadienoyl-CoA <-> NADP(3-) + oleoyl-CoA(4-)  (cytoplasm)
   Evidence: PMID 10970790
   Note: IT - fixed proton

71. fatty acyl-CoA desaturase (n-C18:1CoA -> n-C18:2CoA), EC 1.14.99.25
   dioxygen + proton + NADH(2-) + oleoyl-CoA(4-) -> 2 water + NAD(1-) + linoelaidyl coenzyme A  (cytoplasm)
   Genes: FADS2 [HGNC:3575]
   Note: for homo sapiens, noted to actually be NADH-cyt b5, using NADH at present NJ

72. RE3224
   proton + malonyl-CoA(5-) + oleoyl-CoA(4-) -> carbon dioxide + coenzyme A(4-) + 3-oxo-11-cis-eicosenoyl-CoA  (cytoplasm)
   Genes: ELOVL4 [HGNC:14415] or ELOVL2 [HGNC:14416] or ELOVL6 [HGNC:15829] or ELOVL5 [HGNC:21308]
   Evidence: PMID 10970790

73. RE0583
   proton + NADPH(4-) + trans-2-octadecenoyl-CoA -> NADP(3-) + stearoyl-CoA(4-)  (cytoplasm)
   Evidence: PMID 10479480

74. stearoyl-CoA desaturase (n-C18:0CoA -> n-C18:1CoA), EC 1.14.19.1
   dioxygen + proton + NADH(2-) + stearoyl-CoA(4-) -> 2 water + NAD(1-) + oleoyl-CoA(4-)  (cytoplasm)
   Genes: SCD [HGNC:10571]
   Evidence: PMID 14967823
   Note: for homo sapiens, noted to actually be NADH-cyt b5, using NADH at present NJ

75. stearoyl-CoA desaturase (n-C18:0CoA -> n-C18:1CoA), EC 1.14.19.1
   dioxygen + proton + NADH(2-) + stearoyl-CoA(4-) -> 2 water + NAD(1-) + (11E)-octadecenoyl-CoA(4-)  (cytoplasm)
   Genes: SCD [HGNC:10571]
   Evidence: PMID 14967823
   Note: for homo sapiens, noted to actually be NADH-cyt b5, using NADH at present NJ

76. fatty acyl-CoA desaturase (n-C18:1CoA -> n-C18:2CoA), EC 1.14.19.1
   dioxygen + proton + NADH(2-) + (11E)-octadecenoyl-CoA(4-) -> 2 water + NAD(1-) + linoelaidyl coenzyme A  (cytoplasm)
   Genes: FADS2 [HGNC:3575]
   Note: for homo sapiens, noted to actually be NADH-cyt b5, using NADH at present NJ

77. stearoyl-CoA desaturase (n-C18:0CoA -> n-C18:1CoA), EC 1.14.19.1
   dioxygen + proton + NADH(2-) + stearoyl-CoA(4-) -> 2 water + NAD(1-) + trans-2-octadecenoyl-CoA  (cytoplasm)
   Genes: SCD [HGNC:10571]
   Evidence: PMID 14967823
   Note: for homo sapiens, noted to actually be NADH-cyt b5, using NADH at present NJ

78. fatty acyl-CoA desaturase (n-C18:1CoA -> n-C18:2CoA), EC 1.14.99.25
   dioxygen + proton + NADH(2-) + trans-2-octadecenoyl-CoA -> 2 water + NAD(1-) + linoelaidyl coenzyme A  (cytoplasm)
   Genes: FADS2 [HGNC:3575]
   Note: for homo sapiens, noted to actually be NADH-cyt b5, using NADH at present NJ

79. RE0565, EC 2.3.1.199
   proton + malonyl-CoA(5-) + stearoyl-CoA(4-) -> carbon dioxide + coenzyme A(4-) + 3-oxoicosanoyl-CoA  (cytoplasm)
   Genes: ELOVL4 [HGNC:14415] or ELOVL2 [HGNC:14416] or ELOVL6 [HGNC:15829] or ELOVL5 [HGNC:21308]
   Evidence: PMID 10479480

80. palmitoyl-CoA desaturase (n-C16:0CoA -> n-C16:1CoA), EC 1.14.19.1
   dioxygen + proton + NADH(2-) + palmitoyl-CoA(4-) -> 2 water + NAD(1-) + (E)-hexadec-2-enoyl-CoA(4-)  (cytoplasm)
   Genes: SCD [HGNC:10571]
   Evidence: PMID 14967823
   Note: for homo sapiens, noted to actually be NADH-cyt b5, using NADH at present NJ

81. fatty acyl-CoA desaturase (n-C18:2CoA -> n-C18:3CoA), EC 1.14.99.25
   dioxygen + proton + NADH(2-) + linoleoyl-CoA -> 2 water + NAD(1-) + gamma-linolenoyl-CoA(4-)  (cytoplasm)
   Genes: FADS1 [HGNC:3574] or FADS2 [HGNC:3575]
   Note: for homo sapiens, noted to actually be NADH-cyt b5, using NADH at present NJ

82. fatty acyl-CoA desaturase (n-C22:4CoA -> n-C22:5CoA), EC 1.14.19.1
   proton + NADH(2-) + dioxygen + (7Z,10Z,13Z,16Z)-docosatetraenoyl-CoA(4-) -> NAD(1-) + 2 water + docosa-4,7,10,13,16-pentaenoyl coenzyme A  (peroxisome)

83. fatty acyl-CoA desaturase (n-C22:5CoA -> n-C22:6CoA), EC 1.14.19.1
   proton + NADH(2-) + dioxygen + (7Z,10Z,13Z,16Z,19Z)-docosapentaenoyl-CoA(4-) -> NAD(1-) + 2 water + docosahexaenoyl-CoA(4-)  (peroxisome)

84. fatty acyl-CoA desaturase (n-C24:5CoA -> n-C24:6CoA), EC 1.14.99.25
   dioxygen + proton + NADH(2-) + (6Z,9Z,12Z,15Z,18Z)-tetracosapentaenoyl-CoA -> 2 water + NAD(1-) + (6Z,9Z,12Z,15Z,18Z,21Z)-tetracosahexaenoyl-CoA(4-)  (cytoplasm)
   Genes: FADS2 [HGNC:3575]
   Note: for homo sapiens, noted to actually be NADH-cyt b5, using NADH at present NJ

85. fatty acid synthase  Polyunsaturated fatty acid biosynthesis EC:2.3.1.85
   3-Hydroxystearoyl-ACP <-> water + (2E)-Octadecenoyl-ACP  (cytoplasm)
   Genes: FASN [HGNC:3594]
   Evidence: PMID 7567999

86. RE0344, EC 3.1.2.2
   water + stearoyl-CoA(4-) <-> proton + coenzyme A(4-) + stearate  (mitochondrion)
   Genes: ACOT2 [HGNC:18431] or ACOT7 [HGNC:24157]
   Evidence: PMID 10092594, 10578051, 16103133, 16940157, 9153233

87. RE0577, EC 3.1.2.2
   water + icosanoyl-CoA <-> proton + coenzyme A(4-) + arachidate  (mitochondrion)
   Genes: ACOT2 [HGNC:18431] or ACOT7 [HGNC:24157]
   Evidence: PMID 10092594, 10578051, 16103133, 16940157, 9153233

88. RE0578, EC 3.1.2.2
   water + behenoyl-CoA(4-) <-> proton + coenzyme A(4-) + behenate  (mitochondrion)
   Genes: ACOT2 [HGNC:18431] or ACOT7 [HGNC:24157]
   Evidence: PMID 10092594, 10578051, 16103133, 16940157, 9153233

89. RE0579, EC 3.1.2.2
   water + tetracosanoyl-CoA(4-) <-> proton + coenzyme A(4-) + lignocerate  (mitochondrion)
   Genes: ACOT2 [HGNC:18431] or ACOT7 [HGNC:24157]
   Evidence: PMID 10092594, 10578051, 16103133, 16940157, 9153233

90. RE0344, EC 3.1.2.2
   water + stearoyl-CoA(4-) <-> proton + coenzyme A(4-) + stearate  (peroxisome)
   Genes: ACOT8 [HGNC:15919] or ACOT4 [HGNC:19748] or BAAT [HGNC:932]
   Evidence: PMID 10092594, 10578051, 16103133, 16940157, 9153233
   Note: IT - fixed proton

91. RE0577, EC 3.1.2.2
   water + icosanoyl-CoA <-> proton + coenzyme A(4-) + arachidate  (peroxisome)
   Genes: ACOT8 [HGNC:15919] or ACOT4 [HGNC:19748] or BAAT [HGNC:932]
   Evidence: PMID 10092594, 10578051, 16103133, 16940157, 9153233
   Note: IT - fixed proton

92. RE0578, EC 3.1.2.2
   water + behenoyl-CoA(4-) <-> proton + coenzyme A(4-) + behenate  (peroxisome)
   Genes: ACOT8 [HGNC:15919] or ACOT4 [HGNC:19748] or BAAT [HGNC:932]
   Evidence: PMID 10092594, 10578051, 16103133, 16940157, 9153233
   Note: IT - fixed proton

93. RE0579, EC 3.1.2.2
   tetracosanoyl-CoA(4-) + water <-> proton + coenzyme A(4-) + lignocerate  (peroxisome)
   Genes: ACOT8 [HGNC:15919] or ACOT4 [HGNC:19748] or BAAT [HGNC:932]
   Evidence: PMID 10092594, 10578051, 16103133, 16940157, 9153233
   Note: IT - fixed proton

94. RE0569
   proton + malonyl-CoA(5-) + icosanoyl-CoA -> carbon dioxide + coenzyme A(4-) + 3-oxodocosanoyl-CoA  (extracellular space)
   Evidence: PMID 10479480

95. RE0572, EC 1.3.1.93
   proton + NADPH(4-) + trans-docos-2-enoyl-CoA <-> NADP(3-) + behenoyl-CoA(4-)  (nucleus)
   Evidence: PMID 10479480

96. RE0573, EC 2.3.1.199
   proton + behenoyl-CoA(4-) + malonyl-CoA(5-) -> coenzyme A(4-) + carbon dioxide + 3-oxotetracosanoyl-CoA  (nucleus)
   Evidence: PMID 10479480

97. RE0580, EC 2.3.1.199
   proton + palmitoyl-CoA(4-) + malonyl-CoA(5-) -> coenzyme A(4-) + carbon dioxide + 3-oxooctadecanoyl-CoA  (lysosome)
   Evidence: PMID 10479480

98. RE0580, EC 2.3.1.199
   proton + palmitoyl-CoA(4-) + malonyl-CoA(5-) -> carbon dioxide + coenzyme A(4-) + 3-oxooctadecanoyl-CoA  (endoplasmic reticulum)
   Evidence: PMID 10479480
   Note: IT - corrected h[r]

99. RE0581, EC 1.1.1.211, 1.1.1.330
   proton + NADPH(4-) + 3-oxooctadecanoyl-CoA <-> NADP(3-) + 3-hydroxyoctadecanoyl-CoA  (endoplasmic reticulum)
   Genes: ELOVL1 [HGNC:14418]
   Evidence: PMID 10479480

100. RE3227
   proton + NADPH(4-) + 3-oxo-11-cis-eicosenoyl-CoA <-> NADP(3-) + 3(S)-hydroxy-11-cis-eicosenoyl-CoA  (endoplasmic reticulum)
   Evidence: PMID 10970790

101. RE3228
   3(S)-hydroxy-11-cis-eicosenoyl-CoA <-> water + trans,cis-2,11-eicosadienoyl-CoA  (endoplasmic reticulum)
   Evidence: PMID 10970790

102. RE3229
   proton + NADPH(4-) + trans,cis-2,11-eicosadienoyl-CoA <-> NADP(3-) + 11-cis-eicosenoyl-CoA  (endoplasmic reticulum)
   Evidence: PMID 10970790

103. RE3225
   proton + malonyl-CoA(5-) + 11-cis-eicosenoyl-CoA -> carbon dioxide + coenzyme A(4-) + 3-oxo-13cis-docosenoyl-CoA  (endoplasmic reticulum)
   Genes: ELOVL2 [HGNC:14416] or ELOVL1 [HGNC:14418] or ELOVL6 [HGNC:15829] or ELOVL5 [HGNC:21308]
   Evidence: PMID 10970790

104. RE3230
   proton + NADPH(4-) + 3-oxo-13cis-docosenoyl-CoA <-> NADP(3-) + 3(S)-hydroxy-13cis-docosenoyl-CoA  (endoplasmic reticulum)
   Evidence: PMID 10970790

105. RE3231
   3(S)-hydroxy-13cis-docosenoyl-CoA <-> water + trans,cis-2,13-docosadienoyl-CoA  (endoplasmic reticulum)
   Evidence: PMID 10970790

106. RE3232
   proton + NADPH(4-) + trans,cis-2,13-docosadienoyl-CoA <-> NADP(3-) + cis-13-docosenoyl-CoA  (endoplasmic reticulum)
   Evidence: PMID 10970790

107. RE3226
   proton + malonyl-CoA(5-) + cis-13-docosenoyl-CoA -> carbon dioxide + coenzyme A(4-) + 3-oxo-cis-15-tetracosaenoyl-CoA  (endoplasmic reticulum)
   Genes: ELOVL2 [HGNC:14416] or ELOVL1 [HGNC:14418] or ELOVL6 [HGNC:15829] or ELOVL5 [HGNC:21308]
   Evidence: PMID 10970790

108. RE3234
   proton + NADPH(4-) + 3-oxo-cis-15-tetracosaenoyl-CoA <-> NADP(3-) + 3(S)-hydroxy-cis-15-tetracosaenoyl-CoA  (endoplasmic reticulum)
   Evidence: PMID 10970790

109. RE3235
   3(S)-hydroxy-cis-15-tetracosaenoyl-CoA <-> water + trans,cis-2,15-tetracosadienoyl-CoA  (endoplasmic reticulum)
   Evidence: PMID 10970790

110. RE3236
   proton + NADPH(4-) + trans,cis-2,15-tetracosadienoyl-CoA <-> NADP(3-) + (15Z)-tetracosenoyl-CoA(4-)  (endoplasmic reticulum)
   Evidence: PMID 10970790

111. RE3242
   proton + NADPH(4-) + 3-oxo-cis-9-octadecenoyl-CoA <-> NADP(3-) + 3(S)-hydroxy-cis-9-octadecenoyl-CoA  (endoplasmic reticulum)
   Evidence: PMID 10970790

112. RE3243
   3(S)-hydroxy-cis-9-octadecenoyl-CoA <-> water + trans,cis-2,9-octadecadienoyl-CoA  (endoplasmic reticulum)
   Evidence: PMID 10970790, 11567032, 2114179

113. RE3244
   proton + NADPH(4-) + trans,cis-2,9-octadecadienoyl-CoA <-> NADP(3-) + oleoyl-CoA(4-)  (endoplasmic reticulum)
   Evidence: PMID 10970790

114. RE3224
   proton + malonyl-CoA(5-) + oleoyl-CoA(4-) -> carbon dioxide + coenzyme A(4-) + 3-oxo-11-cis-eicosenoyl-CoA  (endoplasmic reticulum)
   Genes: ELOVL2 [HGNC:14416] or ELOVL1 [HGNC:14418] or ELOVL6 [HGNC:15829] or ELOVL5 [HGNC:21308]
   Evidence: PMID 10970790

115. RE0582, EC 4.2.1.134
   3-hydroxyoctadecanoyl-CoA <-> water + trans-2-octadecenoyl-CoA  (nucleus)
   Evidence: PMID 10479480

116. RE0583, EC 1.3.1, 1.3.1.38, 1.3.1.93
   proton + NADPH(4-) + trans-2-octadecenoyl-CoA -> NADP(3-) + stearoyl-CoA(4-)  (nucleus)
   Evidence: PMID 10479480

117. RE3241
   proton + malonyl-CoA(5-) + palmitoleoyl-CoA(4-) -> carbon dioxide + coenzyme A(4-) + 3-oxo-cis-9-octadecenoyl-CoA  (cytoplasm)
   Genes: ELOVL4 [HGNC:14415] or ELOVL2 [HGNC:14416] or ELOVL6 [HGNC:15829] or ELOVL5 [HGNC:21308]
   Evidence: PMID 10970790

118. RE3241
   proton + malonyl-CoA(5-) + palmitoleoyl-CoA(4-) -> carbon dioxide + coenzyme A(4-) + 3-oxo-cis-9-octadecenoyl-CoA  (endoplasmic reticulum)
   Genes: ELOVL2 [HGNC:14416] or ELOVL1 [HGNC:14418] or ELOVL6 [HGNC:15829] or ELOVL5 [HGNC:21308]
   Evidence: PMID 10970790

Genes: SCD, FADS2, FADS1, ELOVL4, ELOVL2, ELOVL6, ELOVL5, FASN, OXSM, ACOT2, ACOT7, ACOT8, ACOT4, BAAT, ACOT1, ACOT6, ELOVL1

Subsystem: Fatty acid synthesis